Organism: Homo sapiens

Regulation collected from pathway and interaction resources:
1. Binding partners, no direction known: ITGB1BP2 [HINT, IntAct; PMID 33961781, 28514442]

Intercellular roles and location: intracellular

Target: PDCD2L
Identifier: Q9BRP1
Protein name: uS5 assembly chaperone PDCD2L